Pathway: methylglyoxal degradation
Organism: Vibrio cholerae serotype O1 (strain M66-2)

Class: Secondary metabolite metabolism

Sub-pathway: (R)-lactate from methylglyoxal
Step 2 of 2: Hydroxyacylglutathione hydrolase, gene gloB (VCM66_2159), UniProt C3LPP0, EC 3.1.2.6
  an S-(2-hydroxyacyl)glutathione + H2O = a 2-hydroxy carboxylate + glutathione + H(+) [RHEA:21864]
  Cofactors: Zn(2+)
  Evidence for the pathway: by sequence model
